A KEGG ortholog group

[Pathways]
* Ribosome (map03010)
* Coronavirus disease - COVID-19 (map05171)

[Functional classification]
* KEGG Orthology (KO) > Brite Hierarchies > Protein families: genetic information processing > Ribosome
* Ribosome > Ribosomal proteins > Eukaryotes > Large subunit
* Ribosomal proteins [br01610.html] > Ribosomal proteins in prokaryotes and eukaryotes

Name of this ortholog: large subunit ribosomal protein LP0
KEGG ortholog K02941
Symbol: RP-LP0, RPLP0

[Genes in model organisms]
* Homo sapiens (human): RPLP0
* Mus musculus (house mouse): Rplp0
* Drosophila melanogaster (fruit fly): RpLP0
* Caenorhabditis elegans (nematode): rla-0
* Saccharomyces cerevisiae (budding yeast): RPP0
* Arabidopsis thaliana (thale cress): AT2G40010, AT3G09200, AT3G11250
* Rattus norvegicus (rat): Rplp0l1, Rplp0
* Danio rerio (zebrafish): rplp0
* Schizosaccharomyces pombe (fission yeast): rpp0
* Oryza sativa japonica (Japanese rice): 60SP0, 9266027, 9270965

[Cross-references]
* COG: COG0244
* GO: 0022625

[References]
* Odintsova TI et al. Characterization and analysis of posttranslational modifications of the human large cytoplasmic ribosomal subunit proteins by mass spectrometry and Edman sequencing. J Protein Chem 22:249-58 (2003) doi:10.1023/a:1025068419698
* Rich BE and Steitz JA. Human acidic ribosomal phosphoproteins P0, P1, and P2: analysis of cDNA clones, in vitro synthesis, and assembly. Mol Cell Biol 7:4065-74 (1987) PMID:3323886
